SWI5 (Homo sapiens): relations recorded in Comparative Toxicogenomics Database
Gene-to-gene relations here were derived automatically, often by joining two papers through a shared chemical. They need not mean that one gene acts on the other.

SWI5 has its state changed by AQP7 [PMID 11972053, 32406909]; AQP9 [PMID 11972053, 19341753, 32406909]; AS3MT [PMID 28537708, 32406909]; CTSL [PMID 23968587, 32406909]; GSTO1 [PMID 16930657, 32406909]; PNP [PMID 12928150, 19248796, 32406909]; SLCO1B1 [PMID 16479312, 32406909].
SWI5 is affected by Lactic Acid [PMID 30851411]; all-trans-retinoic acid [PMID 23724009, 33167477]; aristolochic acid A [PMID 33212167]; arsenite(3-) [PMID 32406909]; benzo[a]pyrene [PMID 27901495]; cisplatin [PMID 27594783]; cyclosporin A [PMID 20106945, 27989131]; diethylstilbestrol [PMID 36621641]; doxorubicin [PMID 29803840]; ketoconazole [PMID 36621641]; leflunomide [PMID 28988120]; methyl methanesulfonate [PMID 23649840]; trichostatin A [PMID 28542535]; valproic acid [PMID 29154799].
SWI5 is in a complex with G3BP1.